EC 1.13.11.93: 2-oxoadipate dioxygenase/decarboxylase (BRENDA)
MetaCyc pathways: L-lysine degradation V

Protein:
- hglS (Q88CC1); Pseudomonas putida, Pseudomonas putida DSM 6125 [Thompson 2019]

Natural substrates and products:
- 2-oxoadipate + O2 -> (R)-2-hydroxyglutarate + CO2; Pseudomonas putida, Pseudomonas putida DSM 6125 [Thompson 2019]

Metals and ions:
- Fe2+ (required); Pseudomonas putida [Thompson 2019]

Inhibitors (-):
- EDTA (complete loss of activity, only presence of Fe(II) restores activity); Pseudomonas putida [Thompson 2019]

KM:
- 0.06 mM for 2-oxoadipate (pH 7, 30°C); Pseudomonas putida [Thompson 2019]

kcat:
- 5.5 s-1 for 2-oxoadipate (pH 7, 30°C); Pseudomonas putida [Thompson 2019]

Function:
- evolution (member of the DUF1338 protein family); Pseudomonas putida [Thompson 2019]
- physiological function (enzyme is involved in an L-lysine catabolic pathway. A gene deletion strain is unable to grow on either isomer of lysine); Pseudomonas putida [Thompson 2019]

Names used:
- PP_5260; Pseudomonas putida [Thompson 2019]
- ydcJ; Pseudomonas putida [Thompson 2019]

References:
[Thompson 2019] Thompson, M.; Blake-Hedges, J.; Cruz-Morales, P.; Barajas, J.; Curran, S.; Eiben, C.; Harris, N.; Benites, V.; Gin, J.; Sharpless, W.; Twigg, F.; Skyrud, W.; Krishna, R.; Pereira, J.; Baidoo, E.; Petzold, C.; Adams, P.; Arkin, A.; Deutschbauer, A.; Keasling, J.D. Massively parallel fitness profiling reveals multiple novel enzymes in Pseudomonas putida lysine metabolism (2019), mBio, 10, e02577-18 .